Caption: Roles of PKC and BDNF on maintenance of the actin cytoskeleton in the dendritic spine. Protein Kinase C (PKC) and Brain-derived neurotrophic factor (BDNF) regulate and maintain the actin cytoskeleton in the dendritic spine. PKC can interact directly with actin regulating proteins by phosphorylating them. Myristoylated alanine-rich C kinase substrate (MARCKS) is a F-actin cross-linking protein acting as a bridge connecting the actin cytoskeleton directly to the dendritic spine membrane. Furthermore, it can promote actin polymerization. Upon phosphorylation by PKC, MARCKS is redistributed from the plasma membrane to the cytoplasm and unable to bind to F-actin. PKC can also alter actin indirectly, e.g. through phosphatidylinositol 4,5-biphosphate (PIP2) actions. In the setting of increased stress, high levels of catecholamines, including norepinephrine (NE), can act through lower affinity alpha-1 adrenergic receptors (α1-AR) to drive Gq-IP3R-mediated calcium-protein kinase C (PKC) signaling. In both stressed rodent and macaque models, PKC expression is increased in PFC. The increased PKC signaling could lead to actin cytoskeletal disruption resulting in dendritic spine instability. BDNF is a versatile molecule that can influence actin cytoskeleton through TrkB receptor signaling. Downstream of TrkB receptor signaling leads to recruitment of RHO-family GTPase (RAC1), leading to activation of serine/threonine-protein kinase (PAK) and LIM domain kinase 1 (LIMK1) which can phosphorylate and inhibit cofilin1, thus blocking its ability to sever actin filaments. Another pathway downstream of BDNF-TrkB signaling is the recruitment of cortactin, an F-actin binding protein. Cortactin activates and stabilizes actin-related protein 2/3 (ARP2/3) complex for nucleation of actin filaments, which is necessary for formation of new actin filament branches. In the setting of increased, persistent stress, we see alterations of BDNF expression, notably decreases in BDNF expression. This could have significant downstream consequences for the actin cytoskeleton structure of dendritic spines.
Paper: Chronic Stress Weakens Connectivity in the Prefrontal Cortex: Architectural and Molecular Changes. Elizabeth Woo, et al. Chronic Stress (Thousand Oaks). 2021 Jan-Dec;5:24705470211029254. PMC8408896, F5
Pathway figure: Chronic Stress Weakens Connectivity in the Prefrontal Cortex: Architectural and Molecular Changes
